ZDB-PUB-100806-22
Organism: Danio rerio
Type: Gene Ontology causal activity model
Gene products: kctd15a, kctd15b, wnt8a

Activities:
1. activity of kctd15b [genetic interaction: PMID 20685732]
   is causally upstream of, negative effect (-) step 2 (canonical Wnt signaling pathway) [genetic interaction: PMID 20685732]
2. canonical Wnt signaling pathway
   part of: neural crest cell fate specification [PMID 20685732]
3. activity of kctd15a [genetic interaction: PMID 20685732]
   is causally upstream of, negative effect (-) step 4 (canonical Wnt signaling pathway) [genetic interaction: PMID 20685732]
4. canonical Wnt signaling pathway
   part of: neural crest cell fate specification [PMID 20685732]
5. activity of wnt8a [mutant phenotype: PMID 20685732]
   part of: canonical Wnt signaling pathway (part of neural crest cell fate specification) [PMID 20685732]